Organism: Homo sapiens

Regulation collected from pathway and interaction resources:
PLXNA1 (Plexin-A1) acts on [this gene product] [HPRD, Ramilowski2015; PMID 14977921]
Signalling regulators without a cited paper, each acts on [this gene product]: KDR, TREM2, TYROBP [Ramilowski2015]

Intercellular roles and location: adhesion, cell adhesion, cell surface, cell surface ligand, extracellular, intracellular, ligand, plasma membrane, plasma membrane transmembrane, transmembrane, transmembrane predicted

Target: SEMA6D
Identifier: Q8NFY4
Protein name: Semaphorin-6D